Transcription factor: STAT4 (signal transducer and activator of transcription 4)
Species: Homo sapiens
Database: TRRUST v2
Content: regulatory links found by sentence-based text mining and checked by hand

Activated targets (3):
- MYC (MYC proto-oncogene, bHLH transcription factor): PMID 10702306
- S100A4 (S100 calcium binding protein A4): PMID 22740693
- PRF1 (perforin 1): PMID 12372421

Repressed targets (1):
- SOCS3 (suppressor of cytokine signaling 3): PMID 14559241

Targets, direction not stated (7):
- IFNG (interferon gamma): PMID 9558063, 9642277
- IL2RA (interleukin 2 receptor subunit alpha): PMID 10068671
- IRF1 (interferon regulatory factor 1): PMID 10068671, 10358173
- NOX1 (NADPH oxidase 1): PMID 19834108
- NOX4 (NADPH oxidase 4): PMID 19834108
- PIM1 (Pim-1 proto-oncogene, serine/threonine kinase): PMID 10068671
- TBX21 (T-box transcription factor 21): PMID 19923468
